Reaction: beta-D-glucose-6-phosphate:NADP+ 1-oxoreductase
KEGG reaction R02736

Equation
beta-D-Glucose 6-phosphate + NADP+ <=> D-Glucono-1,5-lactone 6-phosphate + NADPH + H+

Compounds
* NADPH (C00005, C21H30N7O17P3)
* NADP+ (C00006, C21H29N7O17P3)
* H+ (C00080, H)
* beta-D-Glucose 6-phosphate (C01172, C6H13O9P)
* D-Glucono-1,5-lactone 6-phosphate (C01236, C6H11O9P)

Substrate-product pairs
* NADPH / NADP+ (RC00001)
* beta-D-Glucose 6-phosphate / D-Glucono-1,5-lactone 6-phosphate (RC00066)

Pathways
* Pentose phosphate pathway (map00030)
* Glutathione metabolism (map00480)
* Metabolic pathways (map01100)
* Biosynthesis of secondary metabolites (map01110)
* Microbial metabolism in diverse environments (map01120)
* Carbon metabolism (map01200)

Modules
* Pentose phosphate pathway (Pentose phosphate cycle) (M00004)
* Pentose phosphate pathway, oxidative phase, glucose-6P => ribulose-5P (M00006)
* Entner-Doudoroff pathway, glucose-6P => glyceraldehyde-3P + pyruvate (M00008)

Enzymes
* glucose-6-phosphate dehydrogenase [NAD(P)+] (EC 1.1.1.363)
* glucose-6-phosphate dehydrogenase (NADP+) (EC 1.1.1.49)

Orthologs
* glucose-6-phosphate 1-dehydrogenase (G6PD, zwf, K00036): human G6PD; budding yeast ZWF1; Arabidopsis G6PD4, G6PD3, G6PD5, G6PD2, G6PD1, G6PD6; E. coli zwf
* hexose-6-phosphate dehydrogenase (H6PD, K13937): human H6PD

Comment
* irreversible

References
* SALAS M et al. SPONTANEOUS AND ENZYMATICALLY CATALYZED ANOMERIZATION OF GLUCOSE 6-PHOSPHATE AND  ANOMERIC SPECIFICITY OF RELATED ENZYMES. J Biol Chem 240:561-8 (1965) PMID:14275652
* Miclet E et al. NMR spectroscopic analysis of the first two steps of the pentose-phosphate pathway elucidates the role of 6-phosphogluconolactonase. J Biol Chem 276:34840-6 (2001) PMID:11457850
* Cosgrove MS et al. On the mechanism of the reaction catalyzed by glucose 6-phosphate dehydrogenase. Biochemistry 37:2759-67 (1998) PMID:9485426
